BioModels MODEL7743608569: Radulescu2008_NFkB_hierarchy_M_24_45_62

Publication: PMID 18854041

NFkB model M(24,45,62)
This is a model of NFkB pathway functioning from hierarchy of models of decreasing complexity, created to demonstrate application of model reduction methods proposed in
Radulescu O, Gorban A., Zinovyev A., Lilienbaum. A. Robust simplifications of multiscale models in systems biology. Manuscript submitted.
The models are provided in CellDesigner v3.5 format. The name of the model M(x,y,z) should be deciphered as following:
x - number of species y - number of reactions z - number of parameters
Simulation protocol: The model can be simulated in CellDesigner directly, or in any simulator supporting events. The simulation period should be set up in 40 hours (t=144000 sec). The 'signal' event applies signal to the pathway at the moment t=20 hours=72000 sec.
For additional information please contact Andrei.Zinovyev at curie.fr

Compartments: default; nucleus

Species
- FTAz [nucleus]: symbol s65; protein; initial 0.000333333
- IkB_alpha [nucleus]: symbol s93; protein; initial 0
- csa17_degraded [nucleus]: symbol s108; degraded; initial 0; fixed
- sa438_degraded [default]: symbol s111; degraded; initial 0; fixed
- p50 [default]: symbol s114; protein; initial 0
- p65 [default]: symbol s119; protein; initial 0
- sa9_degraded [default]: symbol s120; degraded; initial 0; fixed
- sa13_degraded [default]: symbol s122; degraded; initial 0; fixed
- IkB_alpha [default]: symbol s123; protein; initial 0
- sa12_degraded [default]: symbol s124; degraded; initial 0
- A20 [nucleus]: symbol s126; gene; initial 0
- mRNAA20 [default]: symbol s127; rna; initial 0
- A20 [default]: symbol s128; protein; initial 0
- sa444_degraded [default]: symbol s129; degraded; initial 0; fixed
- IKKi [default]: symbol s130; protein; initial 0
- sa19_degraded [default]: symbol s131; degraded; initial 0; fixed
- IKKa [default]: symbol s132; protein; initial 0
- IKKn [default]: symbol s133; protein; initial 0
- sa20_degraded [default]: symbol s134; degraded; initial 0; fixed
- IKK [nucleus]: symbol s150; gene; initial 0
- sa96_degraded [default]: symbol s153; degraded; initial 0; fixed
- sa97_degraded [default]: symbol s154; degraded; initial 0; fixed
- csa21_degraded [default]: symbol s156; degraded; initial 0; fixed
- csa18_degraded [default]: symbol s157; degraded; initial 0; fixed
- csa9_degraded [nucleus]: symbol s158; degraded; initial 0; fixed
- mRNAIKB_alpha [default]: symbol s178; rna; initial 0
- ActivePRaseonIkB_alpha [nucleus]: symbol s185; complex; initial 0
- NFkB:IkB_alpha [default]: symbol s188; complex; initial 0
- NFkB:IKKa:Ikb_alpha [default]: symbol s189; complex; initial 0
- NFkB [default]: symbol s190; complex; initial 0
- IKKa:IKB_alpha [default]: symbol s191; complex; initial 0
- NFkB:IkB_alpha [nucleus]: symbol s192; complex; initial 0
- NFkB [nucleus]: symbol s195; complex; initial 0
- PromIkBa:RNAP3 [nucleus]: symbol s205; complex; initial 6.66667e-06
- PromIkBa:RNAP3:FTAz [nucleus]: symbol s206; complex; initial 0
- InactivePRaseonIkB_alpha [nucleus]: symbol s209; complex; initial 0
- PromIkBa:RNAP3:p50p65 [nucleus]: symbol s212; complex; initial 0
- PromIkBa:RNAP3:p50p65:IkBa [nucleus]: symbol s213; complex; initial 0
- IkBa:RNAP3:FTAz:p50p65 [nucleus]: symbol s214; complex; initial 0
- PromIkBa:RNAP3:FTAz:p50p65:IkB_alpha [nucleus]: symbol s215; complex; initial 0
- p65 [nucleus]: symbol s164; gene; initial 0; fixed
- p150 [nucleus]: symbol s216; gene; initial 0
- IkBp50p65 [nucleus]: symbol s217; protein; initial 0

Reactions
1. re14 (heterodimer association): NFkB [nucleus] + PromIkBa:RNAP3:FTAz [nucleus] => IkBa:RNAP3:FTAz:p50p65 [nucleus]
   rate = kf56 * s195 * s206 - kr56 * s214
2. re15 (heterodimer association): IkB_alpha [nucleus] + PromIkBa:RNAP3:p50p65 [nucleus] => PromIkBa:RNAP3:p50p65:IkBa [nucleus]
   rate = kf57 * s93 * s212 - kr57 * s213
3. re21 (heterodimer association): NFkB [nucleus] + PromIkBa:RNAP3 [nucleus] => PromIkBa:RNAP3:p50p65 [nucleus]
   rate = kf55 * s195 * s205 - kr55 * s212
4. re23 (heterodimer association): IkB_alpha [nucleus] + IkBa:RNAP3:FTAz:p50p65 [nucleus] => PromIkBa:RNAP3:FTAz:p50p65:IkB_alpha [nucleus]
   rate = kf58 * s93 * s214 - kr58 * s215
5. re24 (heterodimer association): FTAz [nucleus] + PromIkBa:RNAP3 [nucleus] => PromIkBa:RNAP3:FTAz [nucleus]
   rate = kf48 * s65 * s205 - kr48 * s206
6. re27 (dissociation): PromIkBa:RNAP3:FTAz:p50p65:IkB_alpha [nucleus] => PromIkBa:RNAP3:FTAz [nucleus] + NFkB:IkB_alpha [nucleus]
   rate = kf60 * s215 - kr60 * s192 * s206
7. re28 (dissociation): PromIkBa:RNAP3:p50p65:IkBa [nucleus] => PromIkBa:RNAP3 [nucleus] + NFkB:IkB_alpha [nucleus]
   rate = kf59 * s213 - kr59 * s192 * s205
8. re32: InactivePRaseonIkB_alpha [nucleus] => ActivePRaseonIkB_alpha [nucleus]
   catalysts: IkBa:RNAP3:FTAz:p50p65 [nucleus], PromIkBa:RNAP3:p50p65 [nucleus], PromIkBa:RNAP3 [nucleus], PromIkBa:RNAP3:FTAz [nucleus]
   rate = k49 * s205 + k50 * s206 + k62 * s214 + k61 * s212
9. re33: NFkB [nucleus] => csa17_degraded [nucleus]
   rate = k54 * s195
10. re34 (transcriptional activation): p150 [nucleus] => p50 [default]
   catalysts: NFkB [nucleus], IkB_alpha [nucleus]
   rate = (k39p1 * (s93 + k39p5) + k39p2 * (s195 + k39p5)) / ((s93 + k39p5) * (s195 + k39p5) + k39p3 * (s93 + k39p5) + k39p4 * (s195 + k39p5))
11. re39: p50 [default] => sa438_degraded [default]
   rate = k40 * s114
12. re40 (transcriptional activation): p65 [nucleus] => p65 [default]
   rate = k45p
13. re42: p65 [default] => sa9_degraded [default]
   rate = k47 * s119
14. re44 (transcriptional activation): ActivePRaseonIkB_alpha [nucleus] => mRNAIKB_alpha [default]
   rate = k51 * s185
15. re45: mRNAIKB_alpha [default] => sa12_degraded [default]
   rate = k27 * s178
16. re46: IkB_alpha [default] => sa13_degraded [default]
   rate = k21 * s123
17. re47 (translational activation): mRNAIKB_alpha [default] => IkB_alpha [default] + mRNAIKB_alpha [default]
   rate = k22 * s178
18. re48 (transcriptional activation): A20 [nucleus] => mRNAA20 [default]
   catalyst: NFkB [nucleus]
   rate = k19 + k20 * s195
19. re49: IKKn [default] => IKKa [default] (active)
   rate = k1 * s133
20. re52: NFkB:IkB_alpha [default] => NFkB [default]
   rate = k12 * s188
21. re53: IKKn [default] => sa19_degraded [default]
   rate = k2 * s133
22. re56: IKKa [default] (active) => sa20_degraded [default]
   rate = k6 * s132
23. re57: IKKa:IKB_alpha [default] => IKKa [default] (active)
   rate = k8 * s191
24. re58 (heterodimer association): IKKa [default] (active) + NFkB:IkB_alpha [default] => NFkB:IKKa:Ikb_alpha [default]
   rate = k9 * s132 * s188
25. re59 (dissociation): NFkB:IKKa:Ikb_alpha [default] => NFkB [default] + IKKa [default] (active)
   rate = k10 * s189
26. re60: IKKi [default] => sa444_degraded [default]
   rate = k11 * s130
27. re61 (translational activation): mRNAA20 [default] => A20 [default] + mRNAA20 [default]
   rate = k16 * s127
28. re62 (heterodimer association): p50 [default] + p65 [default] => NFkB [default]
   rate = kf52 * s114 * s119 - kr52 * s190
29. re63: IKKa [default] (active) => IKKi [default]
   catalyst: A20 [default]
   rate = k5 * s132 + k4 * s132 * s128
30. re64 (transcriptional activation): IKK [nucleus] => IKKn [default]
   rate = k3
31. re65 (heterodimer association): IkB_alpha [default] + NFkB [default] => NFkB:IkB_alpha [default]
   rate = kf13 * s190 * s123 - kr13 * s188
32. re66 (heterodimer association): IkB_alpha [default] + IKKa [default] (active) => IKKa:IKB_alpha [default]
   rate = k7 * s132 * s123
33. re67 (transport): NFkB [default] => 5 NFkB [nucleus]
   rate = kf15 * s190 - kr15 * s195
34. re68 (transport): 5 NFkB:IkB_alpha [nucleus] => NFkB:IkB_alpha [default]
   rate = kf28 * s192 - kr28 * s188
35. re69 (heterodimer association): NFkB [nucleus] + IkB_alpha [nucleus] => NFkB:IkB_alpha [nucleus]
   rate = kf14 * s195 * s93 - kr14 * s192
36. re70: mRNAA20 [default] => sa96_degraded [default]
   rate = k17 * s127
37. re71: A20 [default] => sa97_degraded [default]
   rate = k18 * s128
38. re72 (transport): IkB_alpha [default] => 5 IkB_alpha [nucleus]
   rate = kf23 * s123 - kr23 * s93
39. re74: NFkB [default] => csa21_degraded [default]
   rate = k53 * s190
40. re75: NFkB:IkB_alpha [default] => csa18_degraded [default]
   rate = k71 * s188
41. re76: NFkB:IkB_alpha [nucleus] => csa9_degraded [nucleus]
   rate = k72 * s192

Parameters
k1 = 0; k2 = 0.000125; k3 = 1e-05; k4 = 0.1; k5 = 0.0015; k6 = 0.000125; k7 = 0.24; k8 = 0.1; k9 = 1.2; k10 = 0.1; k11 = 0.000125; k12 = 2e-05
kf13 = 0.5; kr13 = 0; kf14 = 0.5; kr14 = 0; kf15 = 0.0025; kr15 = 8e-05; k16 = 0.5; k17 = 0.0004; k18 = 0.0003; k20 = 5e-07; k19 = 0; k21 = 0.0001
k22 = 0.5; kf23 = 0.001; kr23 = 0.0005; k25 = 0; k27 = 0.0004; kf28 = 0.01; kr28 = 0; kf32 = 10; kr32 = 0.0001; k42 = 0.0005; k43 = 0.1; k33 = 0.0005
k34 = 0.1; k69 = 0.006; k70 = 0.06; k49 = 0.0005; k50 = 0.02; k61 = 0.06; k62 = 0.6; k35 = 0.01; k36 = 0.0041; k37 = 5e-05; k38 = 6e-05; k39 = 0.00013
k40 = 6.4e-05; kf41 = 10; kr41 = 0.0001; k44 = 0.016; k45 = 0.0053; k46 = 5e-05; k47 = 6.4e-05; kf48 = 10; kr48 = 0.0001; k51 = 0.025; kf52 = 0.003; kr52 = 0.001
k53 = 0.0002; k54 = 0.0002; kf55 = 0.62; kr55 = 0.00048; kf56 = 0.62; kr56 = 0.00048; kf57 = 18.4; kr57 = 0.055; kf58 = 18.4; kr58 = 0.055; kf59 = 0.0038; kr59 = 8e-13
kf60 = 0.0038; kr60 = 8e-13; kf63 = 0.62; kr63 = 0.00048; kf64 = 0.62; kr64 = 0.00048; kf65 = 18.4; kr65 = 0.055; kf66 = 18.4; kr66 = 0.055; kf67 = 0.0038; kr67 = 8e-13
kf68 = 0.0038; kr68 = 8e-13; k71 = 0.0002; k72 = 0.0002; P0 (concentration of promoters) = 6.66e-06; k45p (=k43*k45*P0 / k46) = 7.07e-05; k39p1 (=k36*k39*P0*k34*kf68/(k37*kf64*(k38+k39))) = 2.2925e-07; k39p2 (=k39*kr66*k70*P0/(k37*kf66*(k38+k39))) = 6.7e-08; k39p3 (=kf68/kf64) = 0.0061; k39p4 (=kr66/kf66) = 0.003; k39p5 = 1e-10

Events
- signal: when time > 72000, set k1 = 0.0025